Automatic matches of the figure's words to Homo sapiens gene names (unchecked): EEF1A2, GYPE, GPI

Caption: Basal ganglia motor circuit in Parkinson's disease: dopaminergic neurons (DA) create a direct pathway between Substantia Nigra pars compacta (SNpc) and striatum—the input nuclei of the basal ganglia. Another direct pathway connects the striatum to the internal segment of globus pallidus (GPi) and the substantia nigra pars reticulata (SNpr). GPi and SNpr are the output nuclei of the basal ganglia, which projects to the thalamus and from there to the cortex. The indirect pathway connects the striatum to output nuclei through external segment of the globus pallidus (GPe) and then subthalamic nucleus (STN). In Parkinson's disease (PD), the dopaminergic input from SNpc is progressively lost, causing a reduction in the direct pathway signal. Indirect pathway increases its activity through STN in the output nuclei and has inhibitory influence on the thalamus. It leads to a reduction of thalamic glutamateric input on the motor cortex and subsequent reduction in movement, as rigidity and bradykinesia are observed in PD patients.
Paper: The Involvement of Neuroinflammation and Kynurenine Pathway in Parkinson's Disease. Anna Zinger, et al. Parkinsons Dis. 2011;2011:716859. PMC3109408, Figure 1
Pathway figure: Basal ganglia motor circuit in Parkinson's disease: dopaminergic neurons (DA) create a direct pathway between Substantia Nigra pars compacta (SNpc) and striatum—the input nuclei of the basal ganglia
